MAPK/ERK signaling pathway and its role in cancer development
The evolution of BRAF-targeted therapies in melanoma: overcoming hurdles and unleashing novel strategies. Saber Imani, et al. Front Oncol. 2024;14(NA). PMC11582033, F5

The MAPK/ERK signaling pathway and its role in cancer development. The pathway governs cell proliferation, survival, and metastasis through interactions among key proteins and enzymes like SRC, KRAS, BRAF, MEK1/2, and ERK1/2. Increased activation (green) and expression (yellow) of pathway components often lead to uncontrolled cell growth and cancer progression. Mutations, such as KRAS mutations in colorectal cancer and BRAFV600E mutations in melanoma and colorectal cancer, hyperactivate the pathway, promoting tumorigenesis and metastasis. Loss of the tumor suppressor gene PTEN (red) activates the PI3K/AKT pathway, contributing to cancer progression by enhancing cell proliferation and survival. DUSP4, a negative regulator of ERK1/2, may experience copy number loss, diminishing its ability to control pathway activity. The intricate nature of the MAPK/ERK pathway and its crosstalk with other signaling pathways highlight the importance of targeted therapies to disrupt these interactions and effectively combat cancer

Text mining of the figure suggests these Homo sapiens genes: SRC, KRAS, BRAF, PTEN, AKT1, AKT3, DUSP4, STAT3, CCND1, CDK4, CDKN2A, MITF, GLI2, GLI1, SMAD3
